MNXR157565: reaction in the MetaNetX namespace

Reaction: Gamma-Glutamyl-beta-cyanoalanine = L-glutamate + 3-(carbamoylamino)propanoate
Not balanced or not checked.
Compounds:
- Gamma-Glutamyl-beta-cyanoalanine (MNXM1093034; biggM:ggbcala)
- L-glutamate (MNXM741173; chebi:29985), C5H8NO4, charge -1, SMILES [NH3+][C@@H](CCC(=O)[O-])C(=O)[O-]
- 3-(carbamoylamino)propanoate (MNXM802; chebi:11892), C4H7N2O3, charge -1, SMILES NC(=O)NCCC(=O)[O-]

The same reaction in each source database:
- BiGG GGGTPP1: Gamma-Glutamyl-beta-cyanoalanine = L-Glutamate + H+ + N-Carbamoyl-beta-alanine
